Oxytetracycline (cpd04028) in ModelSEED biochemistry

formula C22H24N2O9, charge 0, mass 459.0; SMILES C[NH+](C)[C@@H]1C([O-])=C(C(N)=O)C(=O)[C@@]2(O)C(O)=C3C(=O)c4c(O)cccc4[C@@](C)(O)[C@H]3[C@H](O)[C@@H]12; InChIKey IWVCMVBTMGNXQD-PXOLEDIWSA-N

Synonyms: (1S,4aS,11S,11aR,12S,12aR)-3-carbamoyl-1-(dimethylazaniumyl)-4a,5,7,11,12-pentahydroxy-11-methyl-4,6-dioxo-1,4,4a,6,11,11a,12,12a-octahydrotetracen-2-olate; 5-hydroxytetracycline; Oxytetracycline anhydrous; oxyterracin; oxyterracine; terramycin

KEGG C06624; MetaCyc CPD-19255; ChEBI 133011

Formed in:
- NADPH + H+ + 5a,11a-Dehydrooxytetracycline <=> NADP + Oxytetracycline (rxn16054)
- 5a,11a-Dehydrooxytetracycline + Reduced-Factor-F420 <=> Oxytetracycline + Oxidized-Factor-F420 (rxn45932)
Consumed in:
- Oxytetracycline => H2O + 12-Dehydrotetracycline (rxn03759)
- H+ + Oxytetracycline + oxidized coenzyme F420-(gamma-L-Glu)(n) <=> 5a,11a-Dehydrooxytetracycline + reduced coenzyme F420-(gamma-L-Glu)(n) (rxn52949)
- NADPH + O2 + H+ + Oxytetracycline => H2O + NADP + 11a-hydroxy-oxytetracycline (rxn55057)